L-glutamine biosynthesis I

Source: MetaCyc pathway diagram

Processes:
1. glu + ammonium + ATP => H+ + phosphate + gln + ADP
   catalysed by: glutamine synthetase, type II (tetramer); glutamine synthetase, type II; GlnA (needs or is activated by Mn2+) (inhibited by 2-amino-3-(phosphomethylphosphinyl)propanoate, ser, L-methionine-D,L-sulphoximine, γ-methylphosphinothricin, gly, D,L- γ-hydroxyphosphinothricin, D-glucosamine 6-phosphate, AMP, his, D,L-cyclohexanephosphinothricin, carbamoyl phosphate, trp, ala, CTP, D,L-α-methylphosphinothricin, L-phosphinothricin); glutamine synthetase; GS1; GluN; glutamine synthetase, type IV; glutamine synthetase, type II (octamer); GlnA; GlnT; GlnN

Identifier: GLNSYN-PWY
